MNXR113582: (R)-2-hydroxycarboxylate:NAD+ oxidoreductase

Reaction: NADH (MNXM10) + a 2-oxo acid = a (2R)-2-hydroxycarboxylate (MNXM729443) + NAD(+) (MNXM8)
Not balanced or not checked.
EC numbers: 1.1.1.345 (D-2-hydroxyacid dehydrogenase (NAD(+)))

The same reaction in each source database:
- KEGG R10222 ((R)-2-hydroxycarboxylate:NAD+ oxidoreductase): (R)-2-Hydroxyacid + NAD+ <=> 2-Oxo acid + NADH + H+
- MetaCyc RXN-14183: a (2R)-2-hydroxyfatty acid + NAD+ = a 2-oxo carboxylate + NADH + H+
